Cancer stem cell generation and mechanisms of PERs action on cancer stem cells
The role of circadian rhythm regulator PERs in oxidative stress, immunity, and cancer development. Baimei Zhao, et al. Cell Commun Signal. 2025;23(NA). PMC11740368, F6

Cancer stem cell generation and mechanisms of PERs action on cancer stem cells. The origination and persistence of cancer stem cells (CSCs) are linked to cellular plasticity. Responding to changes in the tumor microenvironment (TME), cells can remodel from stem to differentiated state during epithelial-mesenchymal transition (EMT). CSCs persist by activating the EMT program and maintaining a dormant state to sustain themselves while spreading and adapting to various conditions in the new TME. High levels of PERs downregulate BMAL1 expression and prevent β-catenin translocation from the cytoplasm to the nucleus to activate the Wnt/β-catenin pathway, thereby inhibiting tumor progression. Created in https://BioRender.com

Candidate Homo sapiens genes, from OCR of the figure and alias matching: CD4, BMAL1, PER3, PER2, CTNNB1, CLOCK
